# Indeno[1,2,3-cd]pyrene
KEGG compound C19251

## Properties
  Formula: C22H12
  Exact mass: 276.0939
  Mol weight: 276.33

## Cross-references
  CAS: 193-39-5
  PubChem: 124489923
  ChEBI: 82335
